Organism: Homo sapiens
Category: Drug Action

## Description
Azithromycin is a broad-spectrum macrolide antibiotic with a long half-life and a high degree of tissue penetration. It is commonly administered via oral consumption and diffuses throughout the body. It is primarily used for the treatment of respiratory, enteric and genitourinary infections and may be used instead of other macrolides for some sexually transmitted and enteric infections. Like other macrolide antimicrobials, azithromycin binds to the 23S portion of the 50S bacterial ribosomal subunit. It inhibits bacterial protein synthesis by preventing the addition of aminoacyl-tRNA to the growing protein through the ribosome. Inhibition of protein synthesis leads to apoptosis of the bacteria since essential proteins required for the bacteria to survive are not being produced.

## Compounds and other labels in the diagram
Azithromycin; Bacterial Ribosome; Protein

## References
PMID 32491698, PMID 12183262, PMID 16464889

Pathway: Azithromycin Action Pathway (SMP0126739, PW128343)